Text mining of the figure suggests these Homo sapiens genes: IRF6, TNF, IL6, HMOX1, CLDN7

Caption: PSE and luteolin protect against inflammatory bowel disease model via the PI3K/AKT signal pathway. Note: The white arrow indicates the upregulation or downregulation of key indicators by PSE during the inflammatory process
Paper: Protect Effects of Perilla Seed Extract and Its Active Ingredient Luteolin Against Inflammatory Bowel Disease Model via the PI3K/AKT Signal Pathway In Vivo and In Vitro. Jin Zhang, et al. Int J Mol Sci. 2025 Apr;26(8). PMC12026851, F12
Pathway figure: PSE and luteolin protect against inflammatory bowel disease model via the PI3K/AKT signal pathway
